Organism: Shewanellaceae
Source: RegPrecise 3
Regulator type: Transcription factor
Regulation mode: activator
Genomes: Shewanella sp MR-4 (9 genes); Shewanella sp MR-7 (9 genes); Shewanella sp ANA-3 (9 genes); Shewanella oneidensis MR-1 (8 genes); Shewanella piezotolerans WP3 (8 genes); Shewanella denitrificans OS217 (3 genes); Shewanella frigidimarina NCIMB 400 (8 genes); Shewanella putrefaciens CN-32 (8 genes); Shewanella loihica PV-4 (3 genes); Shewanella baltica OS155 (8 genes); Shewanella amazonensis SB2B (3 genes); Shewanella sp W3-18-1 (8 genes); Shewanella woodyi ATCC 51908 (5 genes); Shewanella pealeana ATCC 700345 (8 genes); Shewanella sediminis HAW-EB3 (8 genes); Shewanella halifaxensis HAW-EB4 (8 genes)
Most common sites: CCTCGATAACGTCGAGG, CCTCGGAATAGCCGAGG, CCTCGGAATTAACGAGG, CCTCGAGAGTATCGAGG, CCTCGGTATTGCCGAGG, CCTCGGTATCGCCGAGG

Regulated gene orthologs, most conserved first:
- nhaA (Na+/H+ antiporter NhaA): 15 of 16 genomes (Shewmr4_2860, Shewmr7_2942, Shewana3_3038, SO_1336, swp_3792, Sden_2778, Sfri_2941, Sputcn32_1147, Shew_1042, Sbal_1189, Sama_0868, Sputw3181_3017, Spea_1025, Ssed_1136, Shal_1071)
- SO1337 (hypothetical protein): 15 of 16 genomes (Shewmr4_2859, Shewmr7_2941, Shewana3_3037, SO_1337, swp_3791, Sden_2777, Sfri_2940, Sputcn32_1148, Shew_1043, Sbal_1190, Sama_0869, Sputw3181_3016, Spea_1026, Ssed_1137, Shal_1072)
- nhaR (Transcriptional activator of sodium-proton antiporter, LysR family): 15 of 16 genomes (Shewmr4_2858, Shewmr7_2940, Shewana3_3036, SO_1338, swp_3790, Sden_2776, Sfri_2939, Sputcn32_1149, Shew_1044, Sbal_1191, Sama_0870, Sputw3181_3015, Spea_1027, Ssed_1138, Shal_1073)
- ccoH (Cbb3-type cytochrome oxidase assembly protein): 13 of 16 genomes (Shewmr4_2010, Shewmr7_1965, Shewana3_2111, SO_2360, swp_2576, Sfri_2014, Sputcn32_1955, Sbal_2205, Sputw3181_2050, Swoo_2421, Spea_2218, Ssed_2215, Shal_2201)
- ccoI (Cbb3-type cytochrome oxidase, copper translocating P-ATPase): 13 of 16 genomes (Shewmr4_2011, Shewmr7_1964, Shewana3_2112, SO_2359, swp_2577, Sfri_2015, Sputcn32_1954, Sbal_2206, Sputw3181_2051, Swoo_2420, Spea_2219, Ssed_2216, Shal_2202)
- ccoS (Cbb3-type cytochrome oxidase assembly protein): 13 of 16 genomes (Shewmr4_2012, Shewmr7_1963, Shewana3_2113, SO_2358, swp_2578, Sfri_2016, Sputcn32_1953, Sbal_2207, Sputw3181_2052, Swoo_2419, Spea_2220, Ssed_2217, Shal_2203)
- SO2357 (Integral membrane protein): 13 of 16 genomes (Shewmr4_2013, Shewmr7_1962, Shewana3_2114, SO_2357, swp_2579, Sfri_2017, Sputcn32_1952, Sbal_2208, Sputw3181_2053, Swoo_2418, Spea_2221, Ssed_2218, Shal_2204)
- fnr (Fumarate and nitrate reduction regulatory protein, Crp family): 13 of 16 genomes (Shewmr4_2014, Shewmr7_1961, Shewana3_2115, SO_2356, swp_2580, Sfri_2018, Sputcn32_1951, Sbal_2209, Sputw3181_2054, Swoo_2417, Spea_2222, Ssed_2219, Shal_2205)
- otr (Octaheme tetrathionate reductase): 3 of 16 genomes (Shewmr4_3513, Shewmr7_0439, Shewana3_3690)

Regulog: NhaR - Shewanellaceae
Biological process: Osmotic stress response
Effector: Potassium ion
Regulator family: LysR
